# Tmprss6
Organism: Mus musculus
Protein name: Transmembrane protease serine 6

Ligands in cell-cell communication lists:
Col1a1 (Collagen alpha-1(I) chain): listed by Baccin 2020, Cain 2020, OmniPath ligrecextra, Skelly 2018; ecm ligand; curators' verdict: not expressed; PMID 12149247, 16189514
Fn1 (Fibronectin): listed by Baccin 2020, Cain 2020, OmniPath ligrecextra, Skelly 2018; ecm ligand; curators' verdict: not expressed; PMID 12149247
Lama1 (Laminin subunit alpha-1): listed by Baccin 2020, Cain 2020, OmniPath ligrecextra, Skelly 2018; ecm ligand; curators' verdict: not expressed; PMID 12149247